MNXR165275: reaction in the MetaNetX namespace

Reaction: UDP + solasodine 3-O-beta-D-galactoside + H(+) = UDP-alpha-D-galactose + solasodine
Mass and charge balanced.
Compounds:
- UDP (MNXM1102128; chebi:58223), C9H11N2O12P2, charge -3, SMILES O=C1C=CN([C@@H]2O[C@H](COP(=O)([O-])OP(=O)([O-])[O-])[C@@H](O)[C@H]2O)C(=O)N1
- solasodine 3-O-beta-D-galactoside (MNXM1107629; metacycM:CPD-18738), C33H54NO7, charge 1, SMILES C[C@@H]1CC[C@@]2([NH2+]C1)O[C@H]1C[C@H]3[C@@H]4CC=C5C[C@@H](O[C@@H]6O[C@H](CO)[C@H](O)[C@H](O)[C@H]6O)CC[C@]5(C)[C@H]4CC[C@@]3(C)[C@H]1[C@@H]2C
- H(+) (MNXM1; mnx:PROTON), H, charge 1, SMILES [H+]
- UDP-alpha-D-galactose (MNXM1104754; chebi:66914), C15H22N2O17P2, charge -2, SMILES O=C1C=CN([C@@H]2O[C@H](COP(=O)([O-])OP(=O)([O-])O[C@H]3O[C@H](CO)[C@H](O)[C@H](O)[C@H]3O)[C@@H](O)[C@H]2O)C(=O)N1
- solasodine (MNXM1108324; metacycM:CPD-13080), C27H44NO2, charge 1, SMILES C[C@@H]1CC[C@@]2([NH2+]C1)O[C@H]1C[C@H]3[C@@H]4CC=C5C[C@@H](O)CC[C@]5(C)[C@H]4CC[C@@]3(C)[C@H]1[C@@H]2C
EC numbers: 2.4.1

The same reaction in each source database:
- MetaCyc RXN18C3-13: solasodine + UDP-alpha-D-galactose => solasodine 3-O-beta-D-galactoside + UDP + H+
